Reaction catalysed:
- Exonucleolytic cleavage in either 5'- to 3'- or 3'- to 5'-direction to yield nucleoside 5'-phosphates

Swiss-Prot proteins (853 in 550 organisms):
- Acaryochloris marina (strain MBIC 11017): xseA (B0BZ38)
- Acholeplasma laidlawii (strain PG-8A): xseA (A9NFG5)
- Acidothermus cellulolyticus (strain ATCC 43068 / DSM 8971 / 11B): xseA (A0LW37), xseB (A0LW38)
- Acidovorax sp. (strain JS42): xseB (A1W4U7)
- Actinobacillus pleuropneumoniae serotype 3 (strain JL03): xseB (B0BP87)
- Actinobacillus pleuropneumoniae serotype 5b (strain L20): xseB (A3N0G6)
- Actinobacillus pleuropneumoniae serotype 7 (strain AP76): xseB (B3H1E5)
- Actinobacillus succinogenes (strain ATCC 55618 / DSM 22257 / CCUG 43843 / 130Z): xseB (A6VP37)
- Aeromonas salmonicida (strain A449): xseB (A4SJQ1)
- Afipia carboxidovorans (strain ATCC 49405 / DSM 1227 / KCTC 32145 / OM5) (Oligotropha carboxidovorans): xseB (B6JFI3)
- Agrobacterium fabrum (strain C58 / ATCC 33970) (Agrobacterium tumefaciens (strain C58)): xseA (Q8UIM4), xseB (Q8UHD5)
- Akkermansia muciniphila (strain ATCC BAA-835 / DSM 22959 / JCM 33894 / BCRC 81048 / CCUG 64013 / CIP 107961 / Muc): xseB (B2UMV0)
- Alcanivorax borkumensis (strain ATCC 700651 / DSM 11573 / NCIMB 13689 / SK2): xseA (Q0VNE8)
- Aliivibrio fischeri (strain ATCC 700601 / ES114) (Vibrio fischeri): xseA (Q5E765), xseB (Q5E6Y8)
- Aliivibrio fischeri (strain MJ11) (Vibrio fischeri): xseA (B5FAX9), xseB (B5FBG8)
- Aliivibrio salmonicida (strain LFI1238) (Vibrio salmonicida (strain LFI1238)): xseA (B6EGZ4), xseB (B6EIA9)
- Alkalilimnicola ehrlichii (strain ATCC BAA-1101 / DSM 17681 / MLHE-1): xseB (Q0AA37)
- Alkaliphilus metalliredigens (strain QYMF): xseA (A6TR38), xseB (A6TR39)
- Alkaliphilus oremlandii (strain OhILAs) (Clostridium oremlandii (strain OhILAs)): xseA (A8MFJ1), xseB (A8MFJ0)
- Anaplasma marginale (strain Florida): xseA (B9KHB8)
- Anaplasma marginale (strain St. Maries): xseA (Q5P9B4)
- Anaplasma phagocytophilum (strain HZ): xseA (Q2GIH0), xseB (Q2GLP1)
- Arthrobacter sp. (strain FB24): xseB (A0JYU5)
- Azoarcus olearius: xseB (A1K4R2)
- Azorhizobium caulinodans (strain ATCC 43989 / DSM 5975 / JCM 20966 / LMG 6465 / NBRC 14845 / NCIMB 13405 / ORS 571): xseA (A8I6A9)
- Azotobacter vinelandii (strain DJ / ATCC BAA-1303): xseA (C1DE08)
- Bacillus anthracis: xseA (Q81M51), xseB (Q81M52)
- Bacillus anthracis (strain A0248): xseA (C3P7V9), xseB (C3P7V8)
- Bacillus anthracis (strain CDC 684 / NRRL 3495): xseA (C3LJV4), xseB (C3LJV3)
- Bacillus cereus (strain 03BB102): xseA (C1ERQ3), xseB (C1ERQ2)
- Bacillus cereus (strain AH187): xseA (B7HNU3), xseB (B7HNU2)
- Bacillus cereus (strain AH820): xseA (B7JM31), xseB (B7JM30)
- Bacillus cereus (strain ATCC 10987 / NRS 248): xseA (Q731B3), xseB (Q731B4)
- Bacillus cereus (strain ATCC 14579 / DSM 31 / CCUG 7414 / JCM 2152 / NBRC 15305 / NCIMB 9373 / NCTC 2599 / NRRL B-3711): xseA (Q818R6), xseB (Q818R7)
- Bacillus cereus (strain B4264): xseA (B7HB51), xseB (B7HB50)
- Bacillus cereus (strain G9842): xseA (B7IXH1), xseB (B7IXH0)
- Bacillus cereus (strain Q1): xseA (B9IXH3), xseB (B9IXH2)
- Bacillus cereus (strain ZK / E33L): xseA (Q635A4), xseB (Q635A5)
- Bacillus cytotoxicus (strain DSM 22905 / CIP 110041 / 391-98 / NVH 391-98): xseA (A7GSJ8), xseB (A7GSJ7)
- Bacillus licheniformis (strain ATCC 14580 / DSM 13 / JCM 2505 / CCUG 7422 / NBRC 12200 / NCIMB 9375 / NCTC 10341 / NRRL NRS-1264 / Gibson 46): xseA (Q65HI9), xseB (Q65HJ0)
- Bacillus mycoides (strain KBAB4) (Bacillus weihenstephanensis): xseA (A9VGD4), xseB (A9VGD3)
- Bacillus pumilus (strain SAFR-032): xseA (A8FF14), xseB (A8FF13)
- Bacillus subtilis (strain 168): xseA (P54521), xseB (P54522)
- Bacillus thuringiensis (strain Al Hakam): xseA (A0RIH2), xseB (A0RIH1)
- Bacillus thuringiensis subsp. konkukian (strain 97-27): xseA (Q6HDY5), xseB (Q6HDY6)
- Bacillus velezensis (strain DSM 23117 / BGSC 10A6 / LMG 26770 / FZB42) (Bacillus amyloliquefaciens subsp. plantarum): xseB (A7Z6J7)
- Bartonella bacilliformis (strain ATCC 35685 / KC583 / Herrer 020/F12,63): xseA (A1UTK7), xseB (A1URW5)
- Bartonella henselae (strain ATCC 49882 / DSM 28221 / CCUG 30454 / Houston 1) (Rochalimaea henselae): xseA (Q6G2I3), xseB (Q6G4D2)
- Bartonella quintana (strain Toulouse) (Rochalimaea quintana): xseA (Q6FZ30), xseB (Q6G0D5)
- Bartonella tribocorum (strain DSM 28219 / CCUG 45778 / CIP 105476 / IBS 506): xseA (A9IXA1), xseB (A9IQP0)
- Bdellovibrio bacteriovorus (strain ATCC 15356 / DSM 50701 / NCIMB 9529 / HD100): xseB (Q6MR96)
- Beijerinckia indica subsp. indica (strain ATCC 9039 / DSM 1715 / NCIMB 8712): xseA (B2IJK8)
- Beutenbergia cavernae (strain ATCC BAA-8 / DSM 12333 / CCUG 43141 / JCM 11478 / NBRC 16432 / NCIMB 13614 / HKI 0122): xseB (C5C0V6)
- Bordetella avium (strain 197N): xseA (Q2KZF3)
- Bordetella bronchiseptica (strain ATCC BAA-588 / NCTC 13252 / RB50) (Alcaligenes bronchisepticus): xseA (Q7WKU2), xseB (Q7WL39)
- Bordetella parapertussis (strain 12822 / ATCC BAA-587 / NCTC 13253): xseA (Q7W7F4), xseB (Q7W7Q2)
- Bordetella pertussis (strain Tohama I / ATCC BAA-589 / NCTC 13251): xseA (Q7VVB6), xseB (Q7VV85)
- Bordetella petrii (strain ATCC BAA-461 / DSM 12804 / CCUG 43448 / CIP 107267 / Se-1111R): xseB (A9ITB6)
- Bradyrhizobium diazoefficiens (strain JCM 10833 / BCRC 13528 / IAM 13628 / NBRC 14792 / USDA 110): xseA (Q89DD2), xseB (Q89RW0)
- Bradyrhizobium sp. (strain BTAi1 / ATCC BAA-1182): xseB (A5EEQ1)
- Bradyrhizobium sp. (strain ORS 278): xseB (A4YQ37)
- Brevibacillus brevis (strain 47 / JCM 6285 / NBRC 100599): xseA (C0ZC06)
- Brucella abortus (strain 2308): xseA (Q2YL15)
- Brucella abortus (strain S19): xseA (B2SAR1)
- Brucella abortus biovar 1 (strain 9-941): xseA (Q578P4)
- Brucella anthropi (strain ATCC 49188 / DSM 6882 / CCUG 24695 / JCM 21032 / LMG 3331 / NBRC 15819 / NCTC 12168 / Alc 37) (Ochrobactrum anthropi): xseA (A6X3A0)
- Brucella canis (strain ATCC 23365 / NCTC 10854 / RM-666): xseA (A9MC50)
- Brucella melitensis biotype 1 (strain ATCC 23456 / CCUG 17765 / NCTC 10094 / 16M): xseA (Q8YCK1), xseB (P67454)
- Brucella melitensis biotype 2 (strain ATCC 23457): xseA (C0RLR7)
- Brucella ovis (strain ATCC 25840 / 63/290 / NCTC 10512): xseA (A5VV55)
- Brucella suis (strain ATCC 23445 / NCTC 10510): xseA (A9WZ60)
- Brucella suis biovar 1 (strain 1330): xseA (Q8FVR1), xseB (P67455)
- Burkholderia ambifaria (strain ATCC BAA-244 / DSM 16087 / CCUG 44356 / LMG 19182 / AMMD) (Burkholderia cepacia (strain AMMD)): xseB (Q0BAM0)
- Burkholderia ambifaria (strain MC40-6): xseB (B1Z1G0)
- Burkholderia cenocepacia (strain ATCC BAA-245 / DSM 16553 / LMG 16656 / NCTC 13227 / J2315 / CF5610) (Burkholderia cepacia (strain J2315)): xseB (B4EN27)
- Burkholderia cenocepacia (strain HI2424): xseB (A0AYY8)
- Burkholderia lata (strain ATCC 17760 / DSM 23089 / LMG 22485 / NCIMB 9086 / R18194 / 383): xseB (Q393P2)
- Burkholderia mallei (strain ATCC 23344): xseB (Q62DU3)
- Burkholderia mallei (strain NCTC 10229): xseB (A2S0N4)
- Burkholderia mallei (strain NCTC 10247): xseB (A3MBD0)
- Burkholderia mallei (strain SAVP1): xseB (A1UYQ2)
- Burkholderia multivorans (strain ATCC 17616 / 249): xseB (A9ANA4)
- Burkholderia orbicola (strain AU 1054): xseB (Q1BLY5)
- Burkholderia orbicola (strain MC0-3): xseB (B1K3T1)
- Burkholderia pseudomallei (strain 1106a): xseB (A3P7W6)
- Burkholderia pseudomallei (strain 668): xseB (A3NMF8)
- Burkholderia pseudomallei (strain K96243): xseB (Q63JF2)
- Burkholderia vietnamiensis (strain G4 / LMG 22486) (Burkholderia cepacia (strain R1808)): xseB (A4JLT2)
- Caldanaerobacter subterraneus subsp. tengcongensis (strain DSM 15242 / JCM 11007 / NBRC 100824 / MB4) (Thermoanaerobacter tengcongensis): xseA (Q8RAC9), xseB (Q8RAC8)
- Campylobacter fetus subsp. fetus (strain 82-40): xseA (A0RMM6)
- Campylobacter hominis (strain ATCC BAA-381 / DSM 21671 / CCUG 45161 / LMG 19568 / NCTC 13146 / CH001A): xseA (A7I2V3)
- Campylobacter jejuni (strain RM1221): xseA (Q5HWE6)
- Campylobacter jejuni subsp. doylei (strain ATCC BAA-1458 / RM4099 / 269.97): xseA (A7H544)
- Campylobacter jejuni subsp. jejuni serotype O:2 (strain ATCC 700819 / NCTC 11168): xseA (Q9PIH4)
- Campylobacter jejuni subsp. jejuni serotype O:23/36 (strain 81-176): xseA (A1VY44)
- Campylobacter jejuni subsp. jejuni serotype O:6 (strain 81116 / NCTC 11828): xseA (A8FKB4)
- Campylobacter lari (strain RM2100 / D67 / ATCC BAA-1060): xseA (B9KDM8)
- Carboxydothermus hydrogenoformans (strain ATCC BAA-161 / DSM 6008 / Z-2901): xseA (Q3AAM5), xseB (Q3AAM6)
- Caulobacter sp. (strain K31): xseA (B0SY33), xseB (B0T3Y0)
- Caulobacter vibrioides (strain ATCC 19089 / CIP 103742 / CB 15) (Caulobacter crescentus): xseA (Q9A649), xseB (Q9A6M3)
- Caulobacter vibrioides (strain NA1000 / CB15N) (Caulobacter crescentus): xseA (B8GYM1), xseB (B8GXC6)
- Cellvibrio japonicus (strain Ueda107) (Pseudomonas fluorescens subsp. cellulosa): xseB (B3PF20)
- Cereibacter sphaeroides (strain ATCC 17023 / DSM 158 / JCM 6121 / CCUG 31486 / LMG 2827 / NBRC 12203 / NCIMB 8253 / ATH 2.4.1.) (Rhodobacter sphaeroides): xseA (Q3J5E0)
- Cereibacter sphaeroides (strain ATCC 17025 / ATH 2.4.3) (Rhodobacter sphaeroides): xseA (A4WQ76)
- Cereibacter sphaeroides (strain ATCC 17029 / ATH 2.4.9) (Rhodobacter sphaeroides): xseA (A3PGZ4)
- Cereibacter sphaeroides (strain KD131 / KCTC 12085) (Rhodobacter sphaeroides): xseA (B9KM14)
- Chelativorans sp. (strain BNC1): xseA (Q11LY8)
- Chlamydia abortus (strain DSM 27085 / S26/3) (Chlamydophila abortus): xseA (Q5L6H1), xseB (Q5L6H2)
- Chlamydia caviae (strain ATCC VR-813 / DSM 19441 / 03DC25 / GPIC) (Chlamydophila caviae): xseA (Q823U8), xseB (Q823U9)
- Chlamydia felis (strain Fe/C-56) (Chlamydophila felis): xseA (Q253S0), xseB (Q253R9)
- Chlamydia muridarum (strain MoPn / Nigg): xseA (Q9PK65), xseB (Q9PK64)
- Chlamydia pneumoniae (Chlamydophila pneumoniae): xseA (Q9Z6J7), xseB (Q9K1Y4)
- Chlamydia trachomatis serovar A (strain ATCC VR-571B / DSM 19440 / HAR-13): xseA (Q3KM31), xseB (Q3KM30)
- Chlamydia trachomatis serovar D (strain ATCC VR-885 / DSM 19411 / UW-3/Cx): xseA (O84333), xseB (P58001)
- Chlamydia trachomatis serovar L2 (strain ATCC VR-902B / DSM 19102 / 434/Bu): xseA (B0B7P6), xseB (B0B7P7)
- Chlamydia trachomatis serovar L2b (strain UCH-1/proctitis): xseA (B0BBW1), xseB (B0BBW2)
- Chlorobaculum tepidum (strain ATCC 49652 / DSM 12025 / NBRC 103806 / TLS) (Chlorobium tepidum): xseA (Q8KBF9), xseB (Q8KAE9)
- Chlorobium phaeobacteroides (strain DSM 266 / SMG 266 / 2430): xseB (A1BJ57)
- Chromobacterium violaceum (strain ATCC 12472 / DSM 30191 / JCM 1249 / CCUG 213 / NBRC 12614 / NCIMB 9131 / NCTC 9757 / MK): xseB (Q7NUK7)
- Citrifermentans bemidjiense (strain ATCC BAA-1014 / DSM 16622 / JCM 12645 / Bem) (Geobacter bemidjiensis): xseA (B5EI10), xseB (B5EI11)
- Citrobacter koseri (strain ATCC BAA-895 / CDC 4225-83 / SGSC4696): xseA (A8AD78), xseB (A8AK32)
- Clavibacter michiganensis subsp. michiganensis (strain NCPPB 382): xseA (A5CT74)
- Clavibacter sepedonicus (Clavibacter michiganensis subsp. sepedonicus): xseA (B0RH22)
- Clostridioides difficile (strain 630) (Peptoclostridium difficile): xseA (Q18B66)
- Clostridium acetobutylicum (strain ATCC 824 / DSM 792 / JCM 1419 / IAM 19013 / LMG 5710 / NBRC 13948 / NRRL B-527 / VKM B-1787 / 2291 / W): xseA (Q97HD0), xseB (Q97HD1)
- Clostridium beijerinckii (strain ATCC 51743 / NCIMB 8052) (Clostridium acetobutylicum): xseA (A6LU45), xseB (A6LU46)
- Clostridium botulinum (strain 657 / Type Ba4): xseA (C3KXC6), xseB (C3KXC5)
- Clostridium botulinum (strain ATCC 19397 / Type A): xseA (A7FUU0), xseB (A7FUT9)
- Clostridium botulinum (strain Alaska E43 / Type E3): xseA (B2V4R6), xseB (B2V4R5)
- Clostridium botulinum (strain Eklund 17B / Type B): xseA (B2TRM8), xseB (B2TRM7)
- Clostridium botulinum (strain Hall / ATCC 3502 / NCTC 13319 / Type A): xseA (A5I309), xseB (A5I308)
- Clostridium botulinum (strain Kyoto / Type A2): xseA (C1FPB2), xseB (C1FPB1)
- Clostridium botulinum (strain Langeland / NCTC 10281 / Type F): xseA (A7GEJ7), xseB (A7GEJ6)
- Clostridium botulinum (strain Loch Maree / Type A3): xseA (B1KT53), xseB (B1KT52)
- Clostridium botulinum (strain Okra / Type B1): xseA (B1IMN8), xseB (B1IMN7)
- Clostridium kluyveri (strain ATCC 8527 / DSM 555 / NBRC 12016 / NCIMB 10680 / K1): xseA (A5N7I9), xseB (A5N7J0)
- Clostridium kluyveri (strain NBRC 12016): xseA (B9E101), xseB (B9E102)
- Clostridium novyi (strain NT): xseA (A0Q0A1), xseB (A0Q0A2)
- Clostridium perfringens (strain 13 / Type A): xseA (Q8XJD8), xseB (Q8XJD9)
- Clostridium perfringens (strain ATCC 13124 / DSM 756 / JCM 1290 / NCIMB 6125 / NCTC 8237 / Type A): xseA (Q0TPD5), xseB (Q0TPD6)
- Clostridium perfringens (strain SM101 / Type A): xseA (Q0SS02), xseB (Q0SS03)
- Clostridium tetani (strain Massachusetts / E88): xseA (Q894G7)
- Colwellia psychrerythraea (strain 34H / ATCC BAA-681) (Vibrio psychroerythus): xseB (Q487D1)
- Corynebacterium aurimucosum (strain ATCC 700975 / DSM 44827 / CIP 107346 / CN-1) (Corynebacterium nigricans): xseB (C3PFD4)
- Corynebacterium diphtheriae (strain ATCC 700971 / NCTC 13129 / Biotype gravis): xseA (Q6NI37), xseB (Q6NI38)
- Corynebacterium efficiens (strain DSM 44549 / YS-314 / AJ 12310 / JCM 11189 / NBRC 100395): xseA (Q8FQP1)
- Corynebacterium glutamicum (strain ATCC 13032 / DSM 20300 / JCM 1318 / BCRC 11384 / CCUG 27702 / LMG 3730 / NBRC 12168 / NCIMB 10025 / NRRL B-2784 / 534): xseA (Q8NRM3)
- Corynebacterium glutamicum (strain R): xseA (A4QCY8)
- Corynebacterium jeikeium (strain K411): xseA (Q4JU84)
- Coxiella burnetii (strain CbuG_Q212) (Coxiella burnetii (strain Q212)): xseB (B6J1L1)
- Coxiella burnetii (strain CbuK_Q154) (Coxiella burnetii (strain Q154)): xseB (B6J8G8)
- Coxiella burnetii (strain Dugway 5J108-111): xseB (A9KEC8)
- Coxiella burnetii (strain RSA 331 / Henzerling II): xseB (A9NBV6)
- Coxiella burnetii (strain RSA 493 / Nine Mile phase I): xseB (Q83E63)
- Cronobacter sakazakii (strain ATCC BAA-894) (Enterobacter sakazakii): xseA (A7MGV1), xseB (A7MFH4)
- Cupriavidus pinatubonensis (strain JMP 134 / LMG 1197) (Cupriavidus necator (strain JMP 134)): xseA (Q475F5)
- Cutibacterium acnes (strain DSM 16379 / KPA171202) (Propionibacterium acnes): xseB (Q6AA93)
- Cyanothece sp. (strain PCC 7425 / ATCC 29141): xseA (B8HMX6)
- Dechloromonas aromatica (strain RCB): xseB (Q47BJ2)
- Deinococcus radiodurans (strain ATCC 13939 / DSM 20539 / JCM 16871 / CCUG 27074 / LMG 4051 / NBRC 15346 / NCIMB 9279 / VKM B-1422 / R1): xseA (Q9RXW9)
- Delftia acidovorans (strain DSM 14801 / SPH-1): xseA (A9BWI7)
- Desulfitobacterium hafniense (strain Y51): xseA (Q24V00), xseB (Q24V01)
- Desulforamulus reducens (strain ATCC BAA-1160 / DSM 100696 / MI-1) (Desulfotomaculum reducens): xseB (A4J3F7)
- Desulforudis audaxviator (strain MP104C): xseA (B1I3J0)
- Desulfotalea psychrophila (strain LSv54 / DSM 12343): xseB (Q6AJQ3)
- Desulfovibrio desulfuricans (strain ATCC 27774 / DSM 6949 / MB): xseB (B8IZD4)
- Edwardsiella ictaluri (strain 93-146): xseA (C5BER7), xseB (C5BCI1)
- Elusimicrobium minutum (strain Pei191): xseB (B2KAR1)
- Endomicrobium trichonymphae: xseB (B1GZX5)
- Enterobacter sp. (strain 638): xseA (A4WD84), xseB (A4W793)
- Enterococcus faecalis (strain ATCC 700802 / V583): xseA (Q836W6), xseB (Q836W5)
- Erwinia tasmaniensis (strain DSM 17950 / CFBP 7177 / CIP 109463 / NCPPB 4357 / Et1/99): xseA (B2VE96), xseB (B2VHS1)
- Erythrobacter litoralis (strain HTCC2594): xseA (Q2N6Q7)
- Escherichia coli (strain 55989 / EAEC): xseA (B7LCP9), xseB (B7L656)
- Escherichia coli (strain ATCC 8739 / DSM 1576 / NBRC 3972 / NCIMB 8545 / WDCM 00012 / Crooks): xseA (B1IWF2), xseB (B1J027)
- Escherichia coli (strain K12 / DH10B): xseA (B1XAY4), xseB (B1XF10)
- Escherichia coli (strain K12 / MC4100 / BW2952): xseA (C4ZX84), xseB (C4ZTH9)
- Escherichia coli (strain K12): xseA (P04994), xseB (P0A8G9)
- Escherichia coli (strain SE11): xseA (B6I581), xseB (B6HZM5)
- Escherichia coli (strain SMS-3-5 / SECEC): xseA (B1LNG1), xseB (B1LJH2)
- Escherichia coli (strain UTI89 / UPEC): xseA (Q1R8M7), xseB (Q1RFB8)
- Escherichia coli O127:H6 (strain E2348/69 / EPEC): xseA (B7UGU7), xseB (B7UJP5)
- Escherichia coli O139:H28 (strain E24377A / ETEC): xseB (A7ZIH5)
- Escherichia coli O157:H7: xseA (Q8XAB0), xseB (P0A8H1)
- Escherichia coli O157:H7 (strain EC4115 / EHEC): xseA (B5Z0X8), xseB (B5Z3S7)
- Escherichia coli O17:K52:H18 (strain UMN026 / ExPEC): xseA (B7N693), xseB (B7N8X5)
- Escherichia coli O1:K1 / APEC: xseA (A1AE45)
- Escherichia coli O45:K1 (strain S88 / ExPEC): xseA (B7MHZ0), xseB (B7MD80)
- Escherichia coli O6:H1 (strain CFT073 / ATCC 700928 / UPEC): xseA (Q8FF64), xseB (P0A8H0)
- Escherichia coli O6:K15:H31 (strain 536 / UPEC): xseA (Q0TEX9), xseB (Q0TKL9)
- Escherichia coli O7:K1 (strain IAI39 / ExPEC): xseA (B7NQV5), xseB (B7NJ75)
- Escherichia coli O8 (strain IAI1): xseA (B7M7L3), xseB (B7M3R1)
- Escherichia coli O81 (strain ED1a): xseA (B7MYD7), xseB (B7MQD7)
- Escherichia coli O9:H4 (strain HS): xseA (A8A315), xseB (A7ZX74)
- Escherichia fergusonii (strain ATCC 35469 / DSM 13698 / CCUG 18766 / IAM 14443 / JCM 21226 / LMG 7866 / NBRC 102419 / NCTC 12128 / CDC 0568-73): xseA (B7LKD2), xseB (B7LMG5)
- Exiguobacterium artemiae (strain DSM 17290 / CCUG 55495 / CIP 109462 / JCM 13490 / 255-15) (Exiguobacterium sibiricum): xseA (B1YLQ2)
- Exiguobacterium sp. (strain ATCC BAA-1283 / AT1b): xseA (C4L3F5)
- Finegoldia magna (strain ATCC 29328 / DSM 20472 / WAL 2508) (Peptostreptococcus magnus): xseB (B0S1L9)
- Fusobacterium nucleatum subsp. nucleatum (strain ATCC 25586 / DSM 15643 / BCRC 10681 / CIP 101130 / JCM 8532 / KCTC 2640 / LMG 13131 / VPI 4355): xseA (Q8REN3)
- Geobacillus kaustophilus (strain HTA426): xseA (Q75TC0), xseB (Q75TB9)
- Geobacillus thermodenitrificans (strain NG80-2): xseB (A4IQR9)
- Geobacter metallireducens (strain ATCC 53774 / DSM 7210 / GS-15): xseA (Q39UJ7), xseB (Q39UA9)
- Geobacter sp. (strain M21): xseA (C6E2U7), xseB (C6E2U6)
- Geobacter sulfurreducens (strain ATCC 51573 / DSM 12127 / PCA): xseA (Q74CA7), xseB (Q74CA8)
- Geotalea daltonii (strain DSM 22248 / JCM 15807 / FRC-32) (Geobacter daltonii): xseA (B9M0X3), xseB (B9M0X4)
- Geotalea uraniireducens (strain Rf4) (Geobacter uraniireducens): xseA (A5GF75), xseB (A5G3J6)
- Gillisella ampelina (strain ATCC BAA-846 / DSM 112012 / S4) (Agrobacterium vitis): xseA (B9JYI6), xseB (B9JSL3)
- Glaesserella parasuis serovar 5 (strain SH0165) (Haemophilus parasuis): xseB (B8F4R9)
- Gluconacetobacter diazotrophicus (strain ATCC 49037 / DSM 5601 / CCUG 37298 / CIP 103539 / LMG 7603 / PAl5): xseB (A9HIR6)
- Gluconobacter oxydans (strain 621H) (Gluconobacter suboxydans): xseB (Q5FUB3)
- Haemophilus ducreyi (strain 35000HP / ATCC 700724): xseB (Q7VLU0)
- Haemophilus influenzae (strain 86-028NP): xseA (Q4QNE5), xseB (Q4QKG4)
- Haemophilus influenzae (strain ATCC 51907 / DSM 11121 / KW20 / Rd): xseA (P43913), xseB (P43914)
- Haemophilus influenzae (strain PittEE): xseB (A5UC49)
- Haemophilus influenzae (strain PittGG): xseB (A5UEV4)
- Hahella chejuensis (strain KCTC 2396): xseA (Q2SCJ1)
- Halalkalibacterium halodurans (strain ATCC BAA-125 / DSM 18197 / FERM 7344 / JCM 9153 / C-125) (Bacillus halodurans): xseA (Q9K967), xseB (Q9K968)
- Halorhodospira halophila (strain DSM 244 / SL1) (Ectothiorhodospira halophila (strain DSM 244 / SL1)): xseB (A1WYI6)
- Halothermothrix orenii (strain H 168 / OCM 544 / DSM 9562): xseA (B8D2H9)
- Hamiltonella defensa subsp. Acyrthosiphon pisum (strain 5AT): xseA (C4K5U1), xseB (C4K6M5)
- Helicobacter acinonychis (strain Sheeba): xseA (Q17W89)
- Helicobacter hepaticus (strain ATCC 51449 / 3B1): xseA (Q7VFE5)
- Helicobacter pylori (strain ATCC 700392 / 26695) (Campylobacter pylori): xseA (O25039), xseB (O26016)
- Helicobacter pylori (strain DSM 105292 / G27): xseA (B5ZA25), xseB (B5Z9A1)
- Helicobacter pylori (strain HPAG1): xseA (Q1CUP4), xseB (Q1CRC4)
- Helicobacter pylori (strain J99 / ATCC 700824) (Campylobacter pylori J99): xseA (Q9ZMH7), xseB (Q9ZJD7)
- Helicobacter pylori (strain P12): xseA (B6JKI8), xseB (B6JNY0)
- Helicobacter pylori (strain Shi470): xseA (B2US91), xseB (B2UVM8)
- Heliobacterium modesticaldum (strain ATCC 51547 / Ice1): xseB (B0TEJ2)
- Herminiimonas arsenicoxydans: xseA (A4G7Y7), xseB (A4G1W7)
- Histophilus somni (strain 129Pt) (Haemophilus somnus): xseA (Q0I3T0)
- Idiomarina loihiensis (strain ATCC BAA-735 / DSM 15497 / L2-TR): xseB (Q5QVD9)
- Janthinobacterium sp. (strain Marseille) (Minibacterium massiliensis): xseA (A6T178), xseB (A6SUS2)
- Klebsiella pneumoniae subsp. pneumoniae (strain ATCC 700721 / MGH 78578): xseA (A6TCC4), xseB (A6T5F5)
- Klebsiella variicola (strain 342) (Klebsiella pneumoniae): xseA (B5XNM2), xseB (B5Y0W9)
- Koribacter versatilis (strain Ellin345): xseA (Q1IV16)
- Lachnoclostridium phytofermentans (strain ATCC 700394 / DSM 18823 / ISDg) (Clostridium phytofermentans): xseA (A9KMC1)
- Lacticaseibacillus casei (strain BL23) (Lactobacillus casei): xseA (B3WEY3)
- Lacticaseibacillus paracasei (strain ATCC 334 / BCRC 17002 / CCUG 31169 / CIP 107868 / KCTC 3260 / NRRL B-441) (Lactobacillus paracasei): xseA (Q038G0)
- Lactiplantibacillus plantarum (strain ATCC BAA-793 / NCIMB 8826 / WCFS1) (Lactobacillus plantarum): xseA (Q88WM7), xseB (Q88WM6)
- Lactobacillus acidophilus (strain ATCC 700396 / NCK56 / N2 / NCFM): xseA (Q5FJG6), xseB (Q5FJG7)
- Lactobacillus delbrueckii subsp. bulgaricus (strain ATCC 11842 / DSM 20081 / BCRC 10696 / JCM 1002 / NBRC 13953 / NCIMB 11778 / NCTC 12712 / WDCM 00102 / Lb 14): xseA (Q1G9H2)
- Lactobacillus delbrueckii subsp. bulgaricus (strain ATCC BAA-365 / Lb-18): xseA (Q049N1)
- Lactobacillus gasseri (strain ATCC 33323 / DSM 20243 / BCRC 14619 / CIP 102991 / JCM 1131 / KCTC 3163 / NCIMB 11718 / NCTC 13722 / AM63): xseA (Q044H9), xseB (Q044H8)
- Lactobacillus helveticus (strain DPC 4571): xseA (A8YVW9), xseB (A8YVW8)
- Lactobacillus johnsonii (strain CNCM I-12250 / La1 / NCC 533): xseA (Q74IM1), xseB (Q74IM2)
- Lactococcus lactis subsp. cremoris (strain MG1363): xseA (A2RLU4), xseB (A2RLU3)
- Lactococcus lactis subsp. cremoris (strain SK11): xseB (Q030A1)
- Lactococcus lactis subsp. lactis (strain IL1403) (Streptococcus lactis): xseA (Q9CH84), xseB (Q9CH83)
- Latilactobacillus sakei subsp. sakei (strain 23K) (Lactobacillus sakei subsp. sakei): xseA (Q38XU8), xseB (Q38XU7)
- Legionella pneumophila (strain Corby): xseA (A5IG90), xseB (A5IEC9)
- Legionella pneumophila (strain Lens): xseA (Q5WY82), xseB (Q5WUB9)
- Legionella pneumophila (strain Paris): xseA (Q5X6S7), xseB (Q5X2W0)
- Legionella pneumophila subsp. pneumophila (strain Philadelphia 1 / ATCC 33152 / DSM 7513): xseA (Q5ZXA6), xseB (Q5ZT36)
- Leifsonia xyli subsp. xyli (strain CTCB07): xseA (Q6ADU9), xseB (Q6ADU8)
- Leptospira borgpetersenii serovar Hardjo-bovis (strain JB197): xseA (Q04TB1), xseB (Q04TB2)
- Leptospira borgpetersenii serovar Hardjo-bovis (strain L550): xseA (Q051N3), xseB (Q051N4)
- Leptospira interrogans serogroup Icterohaemorrhagiae serovar Lai (strain 56601): xseA (Q8F3P5), xseB (Q8F3P4)
- Leptospira interrogans serogroup Icterohaemorrhagiae serovar copenhageni (strain Fiocruz L1-130): xseA (Q72RZ7), xseB (Q72RZ8)
- Leuconostoc citreum (strain KM20): xseB (B1MXR1)
- Leuconostoc mesenteroides subsp. mesenteroides (strain ATCC 8293 / DSM 20343 / BCRC 11652 / CCM 1803 / JCM 6124 / NCDO 523 / NBRC 100496 / NCIMB 8023 / NCTC 12954 / NRRL B-1118 / 37Y): xseB (Q03VS7)
- Levilactobacillus brevis (strain ATCC 367 / BCRC 12310 / CIP 105137 / JCM 1170 / LMG 11437 / NCIMB 947 / NCTC 947) (Lactobacillus brevis): xseB (Q03RR3)
- Ligilactobacillus salivarius (strain UCC118) (Lactobacillus salivarius): xseA (Q1WUJ2)
- Limosilactobacillus fermentum (strain NBRC 3956 / LMG 18251) (Lactobacillus fermentum): xseB (B2GD65)
- Limosilactobacillus reuteri (strain DSM 20016) (Lactobacillus reuteri): xseA (A5VKR6), xseB (A5VKR5)

This is EC 3.1.11.6, exodeoxyribonuclease VII.
Other names: E.coli exonuclease VII; exonuclease VII
Class: Hydrolases (EC 3.-.-.-) > Acting on ester bonds (EC 3.1.-.-) > Exodeoxyribonucleases producing 5'-phosphomonoesters (EC 3.1.11.-)
Comments:
- Preference for single-stranded DNA.
- Similar enzyme: Micrococcus luteus exonuclease. (part 1 of 2)
